TGFB2-AS1 (Homo sapiens): relations recorded in Comparative Toxicogenomics Database

TGFB2-AS1 is affected by aristolochic acid A [PMID 33212167]; bisphenol A [PMID 31715268]; sodium arsenite [PMID 29301061, 34032870]; triclosan [PMID 30510588].